f8 (ZFIN:ZDB-GENE-090629-2)
GO-CAM causal activity model. Organism: Danio rerio.

Annotated activities:
- f8 acts causally upstream of or within glial cell development [PMID 30924555]
- f8 acts causally upstream of or within retina development in camera-type eye [PMID 30924555]
- f8 acts causally upstream of or within blood coagulation [PMID 19109564]